Target: MYH10
Organism: Homo sapiens
Identifier: P35580
Protein name: Myosin-10

Regulation collected from pathway and interaction resources:
- IKBKE (Inhibitor of nuclear factor kappa-B kinase subunit epsilon) acts on MYH10 [HINT, PhosphoPoint, SPIKE; PMID 14743216, 17353931, 17145710]
- PRKCZ (Protein kinase C zeta type) inhibits MYH10 [HPRD, PhosphoSite, SIGNOR, iPTMnet, phosphoELM; PMID 16611744, 25869664, 30655296]
- ABL2 (Tyrosine-protein kinase ABL2) acts on MYH10 [SPIKE; PMID 17892306, 20841568]
- IKBKB (Inhibitor of nuclear factor kappa-B kinase subunit beta) acts on MYH10 [PhosphoPoint, SPIKE; PMID 14743216, 17145710]
- MAP3K1 (Mitogen-activated protein kinase kinase kinase 1) acts on MYH10 [PhosphoPoint, SPIKE; PMID 14743216, 17145710]
- MAP3K3 (Mitogen-activated protein kinase kinase kinase 3) acts on MYH10 [PhosphoPoint, SPIKE; PMID 14743216, 17145710]
- RIPK2 (Receptor-interacting serine/threonine-protein kinase 2) acts on MYH10 [PhosphoPoint, SPIKE; PMID 14743216, 17145710]
- RIPK3 (Receptor-interacting serine/threonine-protein kinase 3) acts on MYH10 [PhosphoPoint, SPIKE; PMID 14743216, 17145710]
- ATM (Serine-protein kinase ATM) acts on MYH10 [SPIKE; PMID 17525332]
- AURKB (Aurora kinase B) acts on MYH10 [PhosphoSite; PMID 34343568]
- CHUK (Inhibitor of nuclear factor kappa-B kinase subunit alpha) acts on MYH10 [PhosphoPoint, SPIKE; PMID 17145710]
- CSNK2A1 (Casein kinase II subunit alpha) acts on MYH10 [HPRD, PhosphoSite, iPTMnet, phosphoELM; PMID 9485326]
- ROCK1 (Rho-associated protein kinase 1) activates MYH10 [SPIKE; PMID 15774750]
- E2F1 (Transcription factor E2F1) induces transcription of MYH10 [PAZAR, TRRUST, DoRothEA confidence A; PMID 8931991]
- KLF4 (Krueppel-like factor 4) represses transcription of MYH10 [ExTRI, NTNU.Curated; PMID 18511453]
- MEF2A (Myocyte-specific enhancer factor 2A) induces transcription of MYH10 [SIGNOR; PMID 15728583]
- MEF2C (Myocyte-specific enhancer factor 2C) induces transcription of MYH10 [SIGNOR; PMID 15728583]
- MEF2D (Myocyte-specific enhancer factor 2D) induces transcription of MYH10 [SIGNOR; PMID 15728583]
- POU2F1 (POU domain, class 2, transcription factor 1) induces transcription of MYH10 [SIGNOR; PMID 15728583]
- RUNX1 (Runt-related transcription factor 1) represses transcription of MYH10 [TRRUST, DoRothEA confidence D; PMID 22395608]
- Transcription factors without a cited paper, each regulates transcription of MYH10: ATF1 [HOCOMOCO, RegNetwork, TRED, DoRothEA confidence C]; CREB1 [JASPAR, RegNetwork, TRED, DoRothEA confidence C]
- hsa-miR-200a-3p targets the mRNA of MYH10 [miRTarBase; PMID 24858044]
- Phosphorylation at Thr1847 by AURKB [PhosphoSite]
- Phosphorylation at Ser1935 by PRKCZ [PhosphoSite]
- Phosphorylation at Ser1937 by PRKCZ [PhosphoSite, SIGNOR; PMID 16611744]
- Phosphorylation at Ser1952 by CSNK2A1 [PhosphoSite]
- Phosphorylation at Ser1956 by PRKCZ [PhosphoSite]; CSNK2A1 [PhosphoSite]
- Phosphorylation at Thr1960 by CSNK2A1 [PhosphoSite]
- Phosphorylation at Ser1965 by CSNK2A1 [PhosphoSite]
- Phosphorylation at Ser1968 by PRKCZ [HPRD, PhosphoSite, phosphoELM]
- Phosphorylation at Ser1975 by CSNK2A1 [PhosphoSite]
- Phosphorylation at Ser1983 by CSNK2A1 [HPRD, PhosphoSite, phosphoELM]
- Phosphorylation at Ser1987 by CSNK2A1 [HPRD, PhosphoSite, phosphoELM]
- Phosphorylation at Thr1991 by CSNK2A1 [HPRD, PhosphoSite, phosphoELM]
- Phosphorylation at Ser1996 by CSNK2A1 [HPRD, PhosphoSite]
- Phosphorylation at Ser2006 by CSNK2A1 [HPRD, PhosphoSite]
- Binding partners, no direction known: APC [SPIKE; PMID 20936779]; MYH9 [HINT, HPRD; PMID 16596254, 26496610, 36929633]; PBX1 [HPRD, InnateDB, SPIKE; PMID 12724421]; YWHAE [SPIKE; PMID 20936779]; YWHAG [SPIKE; PMID 20936779]

Intercellular roles and location: intracellular